lapachol
Homo sapiens, Comparative Toxicogenomics Database, MeSH C008252

Lapachol results in decreased activity of protein:
- DHODH (PMID 10658902)

Lapachol affects the activity of protein:
- TP53 (PMID 35435491)

Effects on cell and tissue processes:
- lapachol metabolite affects ATP biosynthetic process, in HCT116 Cells (PMID 35435491)
